MNXR189417: (S)-Dihydroorotate:(acceptor) oxidoreductase

Reaction: AH2 + orotate = (S)-dihydroorotate + A
Not balanced or not checked.
Compounds:
- AH2 (MNXM1102421; seedM:cpd11610)
- orotate (MNXM235; chebi:30839), C5H3N2O4, charge -1, SMILES O=C1C=C(C(=O)[O-])NC(=O)N1
- (S)-dihydroorotate (MNXM252; chebi:30864), C5H5N2O4, charge -1, SMILES O=C1C[C@@H](C(=O)[O-])NC(=O)N1
- A (MNXM35; chebi:13193), H4*, charge 0, SMILES [H][*]([H])([H])[H]
EC numbers: 1.3.99.11 (Transferred entry: 1.3.5.2)

The same reaction in each source database:
- ModelSEED rxn06059 ((S)-Dihydroorotate:(acceptor) oxidoreductase): S-Dihydroorotate + A = Orotate + AH2
